GALNT4: innate immunity interactions
Curated in InnateDB. Organism: Homo sapiens.

GALNT4 interacts with ELAVL1 (physical association; GALNT4 rna). anti bait coimmunoprecipitation, epithelial cell, cervical cancer cell line, PMID 19322201